Pathway figure: Dynamic changes of the TME determine the expression of pro‐tumorigenic or anti‐tumorigenic functions of METs
Paper: Macrophage Extracellular Traps in Immunity and Cancer. Junyao Li, et al. Adv Sci (Weinh). 2026 Jun;13(35). PMC13292171, F5
Candidate Homo sapiens genes, from OCR of the figure and alias matching: IFNG, IL4, IL18, IL6, IL10

Caption: The dynamic changes of the TME determine the expression of pro‐tumorigenic or anti‐tumorigenic functions of METs. In the early stages of tumor development, the tumor immune microenvironment is highly immunogenic. Dominated by NK cells and effector T cells, it initiates anti‐tumor immune responses, mediating cancer cell killing through the secretion of factors like IFN‐γ and TNF‐α. During this phase, METs are induced to perform anti‐tumorigenic functions, adhering to cancer cells to suppress metastasis. As the tumor progresses, inhibitory signaling pathway become activated. CAFs secrete abundant collagen and hyaluronic acid, remodeling the extracellular matrix and forming a dense physical barrier. Concurrently, Treg cells and MDSCs (myeloid‐derived suppressor cells) undergo significant expansion, and M2‐polarized TAMs emerge, collectively establishing a potent immunosuppressive network. Within this altered microenvironment, METs shift their function, upregulating the secretion of factors such as TGF‐β, MMPs, and VEGF to promote tumor metastasis. Created in https://BioRender.com
